# Muscle-type nicotinic acetylcholine receptor complex, alpha1-beta1-delta-epsilon
Organism: Rattus norvegicus
Complex Portal accession: CPX-258
Also called: muscle-type nicotinic cholinergic receptor complex, alpha1-beta1-delta-epsilon; muscle-type nicotinic acetylcholine-gated ion channel complex (foetal extrajunctional); muscle-type nicotinic acetylcholine receptor complex (foetal extrajunctional); muscle-type nicotinic acetylcholine receptor; alpha1-beta1-delta-epsilon; muscle-type nicotinic cholinergic receptor complex (foetal extrajunctional); muscle-type nicotinic acetylcholine-gated receptor complex (foetal extrajunctional); muscle-type nicotinic acetylcholine-gated receptor-channel complex (foetal extrajunctional); muscle-type nicotinic acetylcholine-gated cation channel complex (foetal extrajunctional); ionotropic acetylcholine receptor complex (foetal extrajunctional)
Assembly: Heteropentamer

A ligand-gated ion channel receptor complex that is sensitive to endogenous achetylcholine and exogenous nicotinic agents. Ligand binding causes a conformational change of the receptor resulting in the formation of a pore that is permeable to Na+ and/or Ca2+ (inward) and K+ (outward) thereby depolarising the neuron and ultimately producing muscle contractions. Mediates fast, short-lived synaptic transmission of neurotransmitters at the neuromuscular junction.

Properties: Consists of 5 subunits, 2x(alpha1), beta1, epsilon and delta subunits.alpha-epsilon and alpha-delta subunit interfaces form the ligand binding sites. The alpha subunit always supplies the ‘plus’-side of the ligand binding interface and determines ligand affinity whilst the other subunits supply the ‘minus’-binding side and determine ligand selectivity. The beta1 subunit can only occupy the 5th position and does not contribute to the ligand binding interfaces. Each subunit has four transmembrane domains and the transmembrane domains 2 line the channel influencing channel conductance and ion selectivity. Signal sequences guide cotranslational assembly in the ER membrane. Signal sequences guide cotranslational assembly in the ER membrane. Palmitoylation of cysteine residues during assembly influence cell-specific expression on the plasma membrane. N-linked, NH2-terminal glycosylation is required for insertion into the plasma membrane. Phosphorylation of the cytoplasmic loop regulates assembly, expression and function. The subunits for theses receptors are highy conserved from rays to human but experimental evidence only exists from two ray species (CPX-2187 & CPX-2635). MW ~290 kD for pentamer.

Gene Ontology: acetylcholine-gated cation channel activity (GO:0022848); nicotinic acetylcholine-gated receptor-channel complex (GO:0005892); acetylcholine binding (GO:0042166); acetylcholine receptor signaling pathway (GO:0095500)

Components:
- Chrne processed chain (Acetylcholine receptor subunit epsilon, UniProt P09660-PRO_0000000331), 1 copy
- Chrna1 processed chain (Acetylcholine receptor subunit alpha, UniProt P25108-PRO_0000000307), 2 copies
- Chrnb1 processed chain (Acetylcholine receptor subunit beta, UniProt P25109-PRO_0000000317), 1 copy
- Chrnd processed chain (Acetylcholine receptor subunit delta, UniProt P25110-PRO_0000000324), 1 copy

Ligands: acetylcholine (CHEBI:15355); nicotine (CHEBI:18723)
Evidence: biological system reconstruction evidence based on inference from background scientific knowledge used in manual assertion (ECO:0005547)
References: PMID 15701510, PMID 8334706